a holo [BryC polyketide synthase] (cpd48630) in ModelSEED biochemistry

formula C14H26N3O8PR2S, charge 0; SMILES *[NH2+][C@@H](COP(=O)([O-])OCC(C)(C)[C@@H](O)C(=O)NCCC(=O)NCCS)C(*)=O

MetaCyc BryC-PKS

Formed in:
- 2 NADPH + 3 H+ + a holo [BryD polyketide synthase] + a malonyl-[BryP acyl-carrier protein] + a 5-hydroxy-8-[(4Z)-4-(2-methoxy-2-oxoethylidene)-6-[(1E,6E)-8-methoxy-3,3-dimethyl-4,8-dioxo-6-[(2S,4R,5R)-2,4,5-trihydroxyhexyl]octa-1,6-dien-1-yl]oxan-2-yl]-6,6-dimethyl-3,7-dioxooctanoyl-[BryC PKS] <=> 2 NADP + CO2 + a holo [BryC polyketide synthase] + a holo [BryP acyl-carrier protein] (rxn57428)
Consumed in:
- NADPH + 2 H+ + a holo [BryC polyketide synthase] + a (3E,6E,11E,13S,15R,16R)-5,13,15,16-tetrahydroxy-3,11-di(2-methoxy-2-oxoethylidene)-8,8-dimethyl-9-oxoheptadec-2,6-dienoyl-[BryB polyketide synthase] + a malonyl-[BryP acyl-carrier protein] <=> H2O + NADP + CO2 + a holo [BryB polyketide synthase] + a holo [BryP acyl-carrier protein] (rxn57487)